Organism: Homo sapiens
Source: miRTarBase
Content: experimentally tested microRNA to target interactions; genes are those of the organism named

Weak evidence from HITS-CLIP, PMID 19536157 (14):
- MOB3A (MOB kinase activator 3A)
- TIGAR (TP53 induced glycolysis regulatory phosphatase)
- CYCS (cytochrome c, somatic)
- COQ7 (coenzyme Q7, hydroxylase)
- YTHDC1 (YTH N6-methyladenosine RNA binding protein C1)
- CPM (carboxypeptidase M)
- SPA17 (sperm autoantigenic protein 17)
- ELOVL7 (ELOVL fatty acid elongase 7)
- SLC4A2 (solute carrier family 4 member 2)
- GRAP2 (GRB2 related adaptor protein 2)
- RRP8 (ribosomal RNA processing 8)
- PLEKHO2 (pleckstrin homology domain containing O2)
- KNSTRN (kinetochore localized astrin (SPAG5) binding protein)
- NDUFAF3 (NADH:ubiquinone oxidoreductase complex assembly factor 3)

Weak evidence from HITS-CLIP, PMID 23313552 (75):
- ACOT13 (acyl-CoA thioesterase 13)
- AHCY (adenosylhomocysteinase)
- APOC3 (apolipoprotein C3)
- BACH1 (BTB domain and CNC homolog 1)
- C1GALT1 (core 1 synthase, glycoprotein-N-acetylgalactosamine 3-beta-galactosyltransferase 1)
- CARD8 (caspase recruitment domain family member 8)
- CBS (cystathionine beta-synthase)
- CRNKL1 (crooked neck pre-mRNA splicing factor 1)
- DCUN1D5 (defective in cullin neddylation 1 domain containing 5)
- DNAJC28 (DnaJ heat shock protein family (Hsp40) member C28)
- EMC10 (ER membrane protein complex subunit 10)
- ENAH (ENAH actin regulator)
- ERCC1 (ERCC excision repair 1, endonuclease non-catalytic subunit)
- FYTTD1 (forty-two-three domain containing 1)
- GGA2 (golgi associated, gamma adaptin ear containing, ARF binding protein 2)
- GGCX (gamma-glutamyl carboxylase)
- GLP2R (glucagon like peptide 2 receptor)
- GLUL (glutamate-ammonia ligase)
- IFIT3 (interferon induced protein with tetratricopeptide repeats 3)
- IFNLR1 (interferon lambda receptor 1)
- KIF5B (kinesin family member 5B)
- KLF2 (KLF transcription factor 2)
- KLHL26 (kelch like family member 26)
- LHX4 (LIM homeobox 4)
- LUZP2 (leucine zipper protein 2)
- LYRM4 (LYR motif containing 4)
- MAGI3 (membrane associated guanylate kinase, WW and PDZ domain containing 3)
- MOB1B (MOB kinase activator 1B)
- MRO (maestro)
- MRPL12 (mitochondrial ribosomal protein L12)
- MRPS30 (mitochondrial ribosomal protein S30)
- MYO10 (myosin X)
- NEK4 (NIMA related kinase 4)
- NOA1 (nitric oxide associated 1)
- NUDT7 (nudix hydrolase 7)
- NUP155 (nucleoporin 155)
- NUP205 (nucleoporin 205)
- ORAI2 (ORAI calcium release-activated calcium modulator 2)
- ORC6 (origin recognition complex subunit 6)
- OTUD7B (OTU deubiquitinase 7B)
- PAPOLG (poly(A) polymerase gamma)
- PDXK (pyridoxal kinase)
- PGPEP1 (pyroglutamyl-peptidase I)
- PHAX (phosphorylated adaptor for RNA export)
- PLAAT3 (phospholipase A and acyltransferase 3)
- PM20D2 (peptidase M20 domain containing 2)
- PNPO (pyridoxamine 5'-phosphate oxidase)
- PURB (purine rich element binding protein B)
- QPCTL (glutaminyl-peptide cyclotransferase like)
- RBM28 (RNA binding motif protein 28)
- RNF207 (ring finger protein 207)
- RSBN1 (round spermatid basic protein 1)
- SCAMP4 (secretory carrier membrane protein 4)
- SCO1 (synthesis of cytochrome C oxidase 1)
- SGPL1 (sphingosine-1-phosphate lyase 1)
- SLC10A6 (solute carrier family 10 member 6)
- SLC11A2 (solute carrier family 11 member 2)
- SLC1A5 (solute carrier family 1 member 5)
- SMU1 (SMU1 DNA replication regulator and spliceosomal factor)
- STARD7 (StAR related lipid transfer domain containing 7)
- STEEP1 (STING1 ER exit protein 1)
- TBC1D15 (TBC1 domain family member 15)
- TCTN2 (tectonic family member 2)
- TIPIN (TIMELESS interacting protein)
- TMEM127 (transmembrane protein 127)
- TRIM45 (tripartite motif containing 45)
- UBE2B (ubiquitin conjugating enzyme E2 B)
- WDR13 (WD repeat domain 13)
- ZNF17 (zinc finger protein 17)
- ZNF264 (zinc finger protein 264)
- ZNF329 (zinc finger protein 329)
- ZNF460 (zinc finger protein 460)
- ZNF528 (zinc finger protein 528)
- ZNF652 (zinc finger protein 652)
- ZNF70 (zinc finger protein 70)

Weak evidence from HITS-CLIP, PMID 23706177 (1):
- CDNF (cerebral dopamine neurotrophic factor)

Weak evidence from HITS-CLIP, PMID 23824327 (44):
ATP1B4, MCUR1, FFAR4, PDE12, VPS8, SFR1, FBXO21, GTF2F1, AR, SAMD15, TMEM59, RAD51, NT5DC3, TTC28, NOL9, CD59, ZNF273, PREX2, PTK6, SLCO5A1, VN1R1, HASPIN, PLEKHH1, BLOC1S5, PABPC1L2A,
PRR11, RAB3C, ANAPC7, LRIG1, ITGA1, FBXO31, TBL2, CEP97, SYT11, GREB1, TOR1AIP2, WEE1, SLC25A2, SFT2D2, PAPLN, PTGES3L, ACOX1, ZNF891, CHMP1B

Weak evidence from HITS-CLIP, PMID 24906430 (1):
ABCF3

Weak evidence from PAR-CLIP, HITS-CLIP, PMID 21572407 (1):
- STRN3 (striatin 3)

Weak evidence from PAR-CLIP, PMID 20371350 (6):
- CDT1 (chromatin licensing and DNA replication factor 1)
- GOLGA7B (golgin A7 family member B)
- HMGCS1 (3-hydroxy-3-methylglutaryl-CoA synthase 1)
- NCMAP (non-compact myelin associated protein)
- NUFIP2 (nuclear FMR1 interacting protein 2)
- STAT2 (signal transducer and activator of transcription 2)

Weak evidence from PAR-CLIP, PMID 21572407 (5):
HOXA10 BTG2 ZNF678 MED21 DNAJC10

Weak evidence from PAR-CLIP, PMID 22012620 (8):
CLCC1, GNB1L, GPRIN2, KRTAP4-2, MDM2, MRM3, NLN, TM4SF5

Weak evidence from PAR-CLIP, PMID 22100165 (28):
- ACP3 (acid phosphatase 3)
- CEP170 (centrosomal protein 170)
- DENND5B (DENN domain containing 5B)
- ECHDC3 (enoyl-CoA hydratase domain containing 3)
- FBXO48 (F-box protein 48)
- GABRB2 (gamma-aminobutyric acid type A receptor subunit beta2)
- HLF (HLF transcription factor, PAR bZIP family member)
- KCNH5 (potassium voltage-gated channel subfamily H member 5)
- KLHDC10 (kelch domain containing 10)
- LIMD1 (LIM domain containing 1)
- MAPT (microtubule associated protein tau)
- NOC3L (NOC3 like DNA replication regulator)
- PLEKHA2 (pleckstrin homology domain containing A2)
- POLR1B (RNA polymerase I subunit B)
- SERINC5 (serine incorporator 5)
- SGCD (sarcoglycan delta)
- SIDT2 (SID1 transmembrane family member 2)
- SOX5 (SRY-box transcription factor 5)
- SRPK1 (SRSF protein kinase 1)
- TBC1D12 (TBC1 domain family member 12)
- TBCEL (tubulin folding cofactor E like)
- THRB (thyroid hormone receptor beta)
- TPT1 (tumor protein, translationally-controlled 1)
- TRAPPC6B (trafficking protein particle complex subunit 6B)
- UBE4B (ubiquitination factor E4B)
- VLDLR (very low density lipoprotein receptor)
- ZNF646 (zinc finger protein 646)
- ZNF736 (zinc finger protein 736)

Weak evidence from PAR-CLIP, PMID 22291592 (15):
ADAMTS14, BCL11B, DYRK1B, ELAVL1, EMP1, GPAM, GPRC5B, IKZF2, MAP1LC3B, RGMA, RTKN, SLC16A10, TMEM237, TMEM67, TNPO2

Weak evidence from PAR-CLIP, PMID 23446348 (16):
- USP9X (ubiquitin specific peptidase 9 X-linked)
- QSOX1 (quiescin sulfhydryl oxidase 1)
- BCKDK (branched chain keto acid dehydrogenase kinase)
- URGCP (upregulator of cell proliferation)
- TXNL1 (thioredoxin like 1)
- SESTD1 (SEC14 and spectrin domain containing 1)
- TIMELESS (timeless circadian regulator)
- S1PR2 (sphingosine-1-phosphate receptor 2)
- FHL2 (four and a half LIM domains 2)
- KPNA4 (karyopherin subunit alpha 4)
- TSLIG2 (tRNA splicing ligase complex subunit 2)
- ZNF345 (zinc finger protein 345)
- EMC7 (ER membrane protein complex subunit 7)
- TMT1A (thiol methyltransferase 1A)
- EBNA1BP2 (EBNA1 binding protein 2)
- SNX22 (sorting nexin 22)

Weak evidence from PAR-CLIP, PMID 23592263 (20):
AGXT, C5orf22, DDN, FLYWCH2, GNL3L, HEXA, LAMTOR3, MAG, MAPK8, MAPKAPK5, MSMO1, PHF13, PHLDA2, RPL22L1, SEMA7A, SIRAL2, TMPPE, ZNF101, ZNF610, ZNF618

Weak evidence from PAR-CLIP, PMID 23708386 (8):
ADAMTS8, ARK2C, GDF11, IFFO2, LONRF3, RASL10B, SPRY3, SSTR3

Weak evidence from PAR-CLIP, PMID 24398324 (3):
DCTN5, ZBTB4, ZMAT3

Weak evidence from PAR-CLIP, PMID 26701625 (8):
CLDN4, GATM, MRPS18A, NCLN, NUP62, SUSD6, TOMM40, USP22

Weak evidence from PAR-CLIP, PMID 27292025 (52):
- ADA2 (adenosine deaminase 2)
- APOL6 (apolipoprotein L6)
- ARHGAP29 (Rho GTPase activating protein 29)
- ATP5MC3 (ATP synthase membrane subunit c locus 3)
- ATP6V0A2 (ATPase H+ transporting V0 subunit a2)
- BSND (barttin CLCNK type accessory subunit beta)
- C1GALT1C1 (C1GALT1 specific chaperone 1)
- CCNT1 (cyclin T1)
- CD180 (CD180 molecule)
- CD300LG (CD300 molecule like family member g)
- CD3D (CD3 delta subunit of T-cell receptor complex)
- CENPA (centromere protein A)
- CFAP97D1 (CFAP97 domain containing 1)
- COLGALT1 (collagen beta(1-O)galactosyltransferase 1)
- CTH (cystathionine gamma-lyase)
- DPPA4 (developmental pluripotency associated 4)
- ELAPOR1 (endosome-lysosome associated apoptosis and autophagy regulator 1)
- EPCIP-AS1 (EPCIP antisense RNA 1)
- ESCO1 (establishment of sister chromatid cohesion N-acetyltransferase 1)
- FBXL3 (F-box and leucine rich repeat protein 3)
- FKBP5 (FKBP prolyl isomerase 5)
- FOXRED2 (FAD dependent oxidoreductase domain containing 2)
- GRSF1 (G-rich RNA sequence binding factor 1)
- GSR (glutathione-disulfide reductase)
- HOGA1 (4-hydroxy-2-oxoglutarate aldolase 1)
- INAFM1 (InaF motif containing 1)
- KDELR1 (KDEL endoplasmic reticulum protein retention receptor 1)
- KMT2A (lysine methyltransferase 2A)
- MED29 (mediator complex subunit 29)
- NLRC3 (NLR family CARD domain containing 3)
- ORC2 (origin recognition complex subunit 2)
- OTULIN (OTU deubiquitinase with linear linkage specificity)
- PADI4 (peptidyl arginine deiminase 4)
- PDK3 (pyruvate dehydrogenase kinase 3)
- POLI (DNA polymerase iota)
- PRECSIT (p53 regulated carcinoma associated Stat3 activating long intergenic non-protein coding transcript)
- PROSER2 (proline and serine rich 2)
- PTCD2 (pentatricopeptide repeat domain 2)
- PTPRB (protein tyrosine phosphatase receptor type B)
- RGS9BP (regulator of G protein signaling 9 binding protein)
- SAMD5 (sterile alpha motif domain containing 5)
- SLC48A1 (solute carrier family 48 member 1)
- SLFN12L (schlafen family member 12 like)
- SNIP1 (Smad nuclear interacting protein 1)
- SP140L (SP140 like nuclear body protein)
- TPM3 (tropomyosin 3)
- WDR76 (WD repeat domain 76)
- ZBTB8A (zinc finger and BTB domain containing 8A)
- ZKSCAN7 (zinc finger with KRAB and SCAN domains 7)
- ZNF549 (zinc finger protein 549)
- ZNF660 (zinc finger protein 660)
- ZNF699 (zinc finger protein 699)

microRNA: hsa-miR-3926
